MNXR130904: xanthine oxidase

Reaction: mercaptopurine hydrate + O2 + H2O = 6-Sulfanylidene-7,9-dihydro-3H-purin-8-one + H2O2
Not balanced or not checked.
Compounds:
- mercaptopurine hydrate (MNXM157811; chebi:31822), C5H6N4OS, charge 0, SMILES O.S=C1NC=NC2=C1NC=N2
- O2 (MNXM735438; chebi:15379), O2, charge 0, SMILES O=O
- H2O (WATER; mnx:WATER), H2O, charge 0, SMILES [H]O[H]
- 6-Sulfanylidene-7,9-dihydro-3H-purin-8-one (MNXM166647; sabiorkM:27176), C5H4N4OS, charge 0, SMILES OC1=NC2=C(N=CN=C2S)N1
- H2O2 (MNXM732620; chebi:16240), H2O2, charge 0, SMILES [H]OO[H]
EC numbers: 1.17.3.2 (xanthine oxidase)

The same reaction in each source database:
- SABIO-RK 11907: H2O + O2 + 6-Mercaptopurine = H2O2 + 6-Sulfanylidene-7,9-dihydro-3H-purin-8-one
